Pathway figure: Expression of engineered neoxanthin biosynthetic pathway in S
Paper: Metabolic engineering of Saccharomyces cerevisiae for neoxanthin production. Natalia Arenas, et al. Microb Cell Fact. 2025;24(NA). PMC12317632, F1

Caption: Expression of engineered neoxanthin biosynthetic pathway in S. cerevisiae. Carotenoid precursor FPP is generated by the endogenous mevalonate pathway, which is potentiated by the overexpression of tHMG1. The β-carotene pathway incorporates the heterologous genes CrtE, CrtYB and CrtI to synthesize β-carotene from FPP. The introduction of the β-xanthophyll pathway leads to the conversion of β-carotene into neoxanthin. The sequential hydroxylation and epoxidation in both rings of β-carotene by CrtZ and ZEP yield zeaxanthin and violaxanthin, respectively. The tautomerization of violaxanthin catalyzed by VDL1 yield neoxanthin. FPP farnesyl diphosphate, GGPP geranylgeranyl diphosphate, CrtE geranylgeranyl diphosphate synthase, CrtYB bifunctional lycopene cyclase/phytoene synthase, tHMG-CoA HMG-CoA reductase truncate version, VDL1 violaxanthin de-epoxidase like 1, ZEP zeaxanthin epoxidase, CrtZ β-carotene hydroxylase, CrtI phytoene desaturase
